A KEGG ortholog group

## Reactions catalysed
- Carbamoyl phosphate + L-Ornithine <=> Orthophosphate + L-Citrulline (R01398)

## Pathways
- Arginine biosynthesis (map00220)
- Metabolic pathways (map01100)
- Biosynthesis of secondary metabolites (map01110)
- Biosynthesis of amino acids (map01230)

## Modules
- Urea cycle (M00029)
- Arginine biosynthesis, ornithine => arginine (M00844)
- Ornithine-ammonia cycle (M00978)

## Diseases
- Ornithine transcarbamylase deficiency (H00187)
- Primary hyperammonemia (Urea cycle disorders) (H01398)

## Functional classification
- Enzymes > 2. Transferases > 2.1  Transferring one-carbon groups > 2.1.3  Carboxy- and carbamoyltransferases > 2.1.3.3  this ortholog

This ortholog is ornithine carbamoyltransferase.
KEGG ortholog K00611
Symbol: OTC, argF, argI
EC: 2.1.3.3

## Genes in model organisms
- Homo sapiens (human): OTC
- Mus musculus (house mouse): Otc
- Saccharomyces cerevisiae (budding yeast): ARG3
- Arabidopsis thaliana (thale cress): OTC
- Escherichia coli K-12 MG1655: argF, argI
- Bacillus subtilis subsp. subtilis 168: argF
- Rattus norvegicus (rat): Otc
- Danio rerio (zebrafish): otc
- Schizosaccharomyces pombe (fission yeast): arg3
- Oryza sativa japonica (Japanese rice): 9269231
- Mycobacterium tuberculosis H37Rv: argF
- Pseudomonas aeruginosa PAO1: argF, arcB
- Synechocystis sp. PCC 6803: argF

## Cross-references
- COG: COG0078
- GO: 0004585

## References
- Horwich AL et al. Structure and expression of a complementary DNA for the nuclear coded precursor of human mitochondrial ornithine transcarbamylase. Science 224:1068-74 (1984) PMID:6372096
